Participants:
- cyclo(L-Trp-L-Trp) [cyclo(L-tryptophyl-L-tryptophyl)]: CHEBI:232460; formula C22H20N4O2, charge 0; SMILES O=C1N[C@@H](Cc2c[nH]c3ccccc23)C(=O)N[C@H]1Cc1c[nH]c2ccccc12
- 2 x dimethylallyl diphosphate [prenyl diphosphate(3−)]: CHEBI:57623; formula C5H9O7P2, charge -3; SMILES CC(C)=CCOP(=O)([O-])OP(=O)([O-])[O-]
- cyclo(N(8)-(alpha,alpha-dimethylallyl)-L-Trp-6a-(alpha,alpha-dimethylallyl)-L-Trp) [(3S)-3alpha-[1-(1,1-Dimethyl-2-propenyl)-1H-indole-3-ylmethyl]-6alpha-[2-(1,1-dimethyl-2-propenyl)-1H-indole-3-ylmethyl]piperazine-2,5-dione]: CHEBI:181817; formula C32H36N4O2, charge 0; SMILES C=CC(C)(C)c1[nH]c2ccccc2c1C[C@@H]1NC(=O)[C@H](Cc2cn(C(C)(C)C=C)c3ccccc23)NC1=O
- 2 x diphosphate [diphosphate(3−)]: CHEBI:33019; formula HO7P2, charge -3; SMILES O=P([O-])([O-])OP(=O)([O-])O
Reaction SMILES (left to right): O=C1N[C@@H](CC2=CNC3=CC=CC=C23)C(=O)N[C@H]1CC1=CNC2=CC=CC=C12.CC(C)=CCOP(=O)([O-])OP(=O)([O-])[O-].CC(C)=CCOP(=O)([O-])OP(=O)([O-])[O-]>>C=CC(C)(C)C1=C(C[C@@H]2NC(=O)[C@H](CC3=CN(C(C)(C)C=C)C4=CC=CC=C34)NC2=O)C2=CC=CC=C2N1.O=P([O-])([O-])OP(=O)([O-])O.O=P([O-])([O-])OP(=O)([O-])O
Status: approved, chemically balanced.

Enzymes curated in Swiss-Prot (1 proteins, 1 organisms):
- Penicillium ochrochloron: okaC, Prenyltransferase okaC (A0A2Z5U367; physiological direction left-to-right; experimental; PMID:28631282)

Literature: PMID:28631282

These participants make up RHEA:82695: cyclo(L-Trp-L-Trp) + 2 dimethylallyl diphosphate = cyclo(N(8)-(alpha,alpha-dimethylallyl)-L-Trp-6a-(alpha,alpha-dimethylallyl)-L-Trp) + 2 diphosphate
